Possible Homo sapiens genes, matched automatically to the figure's text: SIRT1, NMNAT2, NMNAT1, MMP3, COL6A1, MMP13, LAMA4, LAMC1, TGM2, LCN2, SREBF1, NDUFA3, NDUFB3, NDUFB5, NDUFB6, NDUFB8, CXCL1, CXCL10, IL1RN, GSTA3

Caption: NAD+-SIRT1 signaling fine-tunes the activity of key transcription factor networks to promote adipocyte function. (a) Schematic summary of the data obtained by combining quantitative proteomics and gene-expression analysis in adipocytes. Positive or negative effect of SIRT1 on the expression levels of individual molecules (top) or transcription factor pathways (bottom) is indicated by ‘+’ or ‘−’ sign, respectively. Molecules highlighted in red represent those whose interaction with SIRT1 to our knowledge has not been previously reported in the context of adipogenesis, adipose tissue function, or obesity. Evidence of an interaction between SIRT1 and molecules highlighted in green can be found in the literature. (b) Schematic summary of the effects of supplementation with NMN on gene-expression in ShScrambled and ShSIRT1 (pre)adipocytes. Positive or negative effect of NMN supplementation on the expression of indicated genes is indicated by ‘+’ or ‘−’ sign, respectively. Genes highlighted in red represent those whose SIRT1-dependence in response to NMN has not been previously reported, while those in green represent molecules whose association with NAD+-SIRT1 signaling is known. Molecules highlighted in blue represent those whose expression was altered by NMN in SIRT1-depleted (pre)adipocytes, which may reflect residual SIRT1 function or involvement of other NAD+-dependent proteins. Chemical structures of NMN and NAD+ are shown, and conversion of NMN to NAD+ occurs intracellularly by the action of NMNAT enzymes. The numbers indicate citations that link each molecule or pathway to the relevant section in “”.
Paper: SIRT1 promotes lipid metabolism and mitochondrial biogenesis in adipocytes and coordinates adipogenesis by targeting key enzymatic pathways. Yasser Majeed, et al. Sci Rep. 2021;11:8177. PMC8046990, F9
Pathway figure: NAD+-SIRT1 signaling fine-tunes the activity of key transcription factor networks to promote adipocyte function
